MetR regulon
Shewanella sp ANA-3, RegPrecise 3

Biological process: Methionine biosynthesis
Effector: Homocysteine
Regulator family: LysR
Regulator locus tag: Shewana3_3470
Regulog: MetR - Shewanellaceae
Regulator type: Transcription factor
Regulation mode: activator (repressor)
Size: 7 genes in 6 operons
Method: comparative genomics reconstruction; positions are relative to the first gene's start codon

Regulated operons:
- metR. Sites: CCGAATTGATTTCAA at -48 (score 4.3); ATGAGCGAAATTCAC at -26 (score 4.4). Genes: metR (Shewana3_3470): Homocysteine-responsive transcriptional regulator of methionine metabolism, LysR family.
- glyA. Site: TTGAGGCGAGTTCAA at -120 (score 4.2). Genes: glyA (Shewana3_1094): Serine hydroxymethyltransferase (EC 2.1.2.1).
- ilvI-ilvH. Sites: ATGAAATTGTTTCAA at -243 (score 4.7); TTGAAATGTGTTCTT at -203 (score 3.9). Genes: ilvI (Shewana3_2269): Acetolactate synthase large subunit (EC 2.2.1.6); ilvH (Shewana3_2270): Acetolactate synthase small subunit (EC 2.2.1.6).
- metC. Site: TTGAGGCAAACTCAT at -109 (score 4.3). Genes: metC (Shewana3_2414): Cystathionine beta-lyase (EC 4.4.1.8).
- luxS. Site: GTGAGATGATTTCAT at -111 (score 4.5). Genes: luxS (Shewana3_0936): S-ribosylhomocysteine lyase (EC 4.4.1.21) / Autoinducer-2 production protein LuxS.
- metE. Sites: GTGAATTTCGCTCAT at -189 (score 4.4); TTGAAATCAATTCGG at -167 (score 4.3). Genes: metE (Shewana3_3469): 5-methyltetrahydropteroyltriglutamate--homocysteine methyltransferase (EC 2.1.1.14).
